3-n-butylphthalide
mouse/rat hybrid cell lines, Comparative Toxicogenomics Database, MeSH C027125

Interactions in context:
- 3-n-butylphthalide inhibits the reaction [erastin promotes the reaction [FTH1 protein binds to MAP1LC3B protein]] (PMID 37315914)
- 3-n-butylphthalide inhibits the reaction [erastin results in decreased expression of FTH1 protein] (PMID 37315914)
- 3-n-butylphthalide inhibits the reaction [erastin results in decreased expression of GPX4 protein] (PMID 37315914)
- 3-n-butylphthalide inhibits the reaction [Chloroquine promotes the reaction [erastin results in increased phosphorylation of and results in increased lipidation of MAP1LC3B protein]] (PMID 37315914)
- 3-n-butylphthalide inhibits the reaction [erastin results in increased phosphorylation of and results in increased lipidation of MAP1LC3B protein] (PMID 37315914)
- 3-n-butylphthalide inhibits the reaction [erastin affects the expression of NCOA4 protein] (PMID 37315914)
- 3-n-butylphthalide promotes the reaction [erastin results in increased expression of and results in increased localization of NFE2L2 protein] (PMID 37315914)

Effects on cell and tissue processes:
- 3-n-butylphthalide inhibits the reaction [erastin results in increased iron import into cell], in Mesencephalon, Neural Stem Cells, Cell Line, Tumor, Hybrid Cells (PMID 37315914)
- 3-n-butylphthalide inhibits the reaction [erastin affects mitochondrial membrane organization], in Mesencephalon, Neural Stem Cells, Cell Line, Tumor, Hybrid Cells (PMID 37315914)
- 3-n-butylphthalide inhibits the reaction [erastin results in increased positive regulation of autophagy], in Mesencephalon, Neural Stem Cells, Cell Line, Tumor, Hybrid Cells (PMID 37315914)
- 3-n-butylphthalide inhibits the reaction [erastin results in increased positive regulation of ferroptosis], in Mesencephalon, Neural Stem Cells, Cell Line, Tumor, Hybrid Cells (PMID 37315914)
- 3-n-butylphthalide inhibits the reaction [erastin results in increased positive regulation of lipid catabolic process], in Mesencephalon, Neural Stem Cells, Cell Line, Tumor, Hybrid Cells (PMID 37315914)
- 3-n-butylphthalide inhibits the reaction [erastin results in increased positive regulation of reactive oxygen species biosynthetic process], in Mesencephalon, Neural Stem Cells, Cell Line, Tumor, Hybrid Cells (PMID 37315914)
